Dichlorvos
Diaeretiella rapae, Comparative Toxicogenomics Database, MeSH D004006

Dichlorvos results in decreased activity of protein:
- ACHE (PMID 17533655)
